Adgrf5 (MGI:MGI:2182928)
GO-CAM causal activity model. Organism: Mus musculus.

Annotated activities:
- Adgrf5 acts causally upstream of or within glucose homeostasis [mutant phenotype: PMID 22971422]
- Adgrf5 acts causally upstream of or within energy reserve metabolic process [mutant phenotype: PMID 22971422]
- Adgrf5 acts causally upstream of or within negative regulation of macrophage activation [mutant phenotype: PMID 25778400]
- Adgrf5 has no recorded molecular function [no data found: GO_REF:0000015]
- Adgrf5 acts causally upstream of or within surfactant homeostasis [mutant phenotype: PMID 28806758]
- Adgrf5 acts causally upstream of or within fat cell differentiation [mutant phenotype: PMID 22971422]
- Adgrf5 acts causally upstream of or within glomerular filtration [genetic interaction: PMID 28806758]
- Adgrf5 acts causally upstream of or within erythrocyte development [genetic interaction: PMID 28806758]
- Adgrf5 acts causally upstream of or within positive regulation of phospholipid biosynthetic process [mutant phenotype: PMID 23590306]
- Adgrf5 acts causally upstream of or within regulation of lipid metabolic process [mutant phenotype: PMID 22971422]
- Adgrf5 acts causally upstream of or within pharyngeal arch artery morphogenesis [genetic interaction: PMID 28806758]
Other statements:
- Adgrf5 (located in apical part of cell (part of ciliated epithelial cell; part of bronchiole epithelium)) [direct assay: PMID 23590306]
- Adgrf5 (located in apical part of cell (part of pulmonary alveolar type 1 cell)) [direct assay: PMID 23590306]
- Adgrf5 (located in apical part of cell (part of pulmonary alveolar type 2 cell)) [direct assay: PMID 23590306]
- Adgrf5 (located in cell surface) [sequence orthology: GO_REF:0000008]
- Adgrf5 (located in cytoplasmic vesicle) [sequence orthology: GO_REF:0000008]